Curated chemical-gene interactions, Comparative Toxicogenomics Database
Organism: Ictalurus punctatus

Interactions in context:
- the compound inhibits the reaction [Estradiol binds to ESR1 protein] (PMID 9439733)

Compound: Diethylstilbestrol (MeSH D004054)
